# Ferric-enterobactin outer membrane transporter complex
Organism: Escherichia coli K-12
Complex Portal accession: CPX-3578
Also called: Iron (III) hydroxamate ABC transporter
Assembly: Heteroundecamer

A member of the TonB-dependent transporter family (TBDTs) which binds and then transports Fe3+ complexed to the catecholate ferric enterobactin (CHEBI:28199) across the outer membrane. Catecholate transport requires an outer membrane receptor (fepA), which is relatively specific for its ligand. The ligand-bound receptor then physically interacts with the TonB protein. TBDTs are energy-dependent gated channels that usually transport large metal complexes which cannot fit through porins, and are too scarce to enter by mass-action-driven transport. Energy-dependent uptake through TBDTs requires interaction with TonB in complex with exbB and exbD in the inner membrane, ExbBD. TonB undergoes rapid energized movement driven by ExbBD which harvest the electrochemical force from the electrochemical proton gradient created by the proton gradient across the inner membrane and convert it into rotational motion. Hence, tonB may pull or twist the N-termini of TBDTs to promote transport of substrates into the periplasm. ATP-binding-cassette (ABC) transporters subsequently move the ferric-catecholate (Fe3+) through the periplasm and inner membrane. The complex is used by Group B colicins (E. coli‐specific bacteriocins) to bind and cross the outer membrane.

Properties: The lumen of fepA, a 22-stranded beta-barrel outer membrane protein, is blocked by an N-terminal plug, or cork, domain preventing passive transit of ferric enterobactin. The binding of a ferric-catecholate induces an allosteric rearrangement of the plug domain, releasing a conserved motif, the Ton-box into the periplasmic space, where it forms a 1:1 complex. The transmembrane helix at the N-terminus of TonB forms a complex with exbB and exbD, which form the proton channel that energizes uptake through TonB. Pentameric and hexameric exbB complexes coexist in detergent micelles and within lipid bilayers, and the ratio of the hexamer to the pentamer increases with pH, similar to the pH dependence of the macroscopic channel conductance. This, and the channel volume of the respective assemblies suggests that the pentamer is less active and the hexamer more active.

Gene Ontology: membrane (GO:0016020); transmembrane transporter complex (GO:1902495); ferric iron binding (GO:0008199); high-affinity ferric iron transmembrane transporter activity (GO:0015092); ferric iron transmembrane transporter activity (GO:0015091); ferric-enterobactin transmembrane transporter activity (GO:0015620); cellular iron ion homeostasis (GO:0006879)

Components:
- tonB (Protein TonB, UniProt P02929), 1 copy
- fepA (Ferrienterobactin receptor, UniProt P05825), 1 copy
- exbB (Biopolymer transport protein ExbB, UniProt P0ABU7), 6 copies
- exbD (Biopolymer transport protein ExbD, UniProt P0ABV2), 3 copies

PDB structures: 5sv1, 5zfp, 5zfu, 5zfv
Evidence: biological system reconstruction evidence based on inference from background scientific knowledge used in manual assertion (ECO:0005547)
References: PMID 19432807, PMID 20420522, PMID 28264993